# Soluble pyridine nucleotide transhydrogenase (sthA, b3962, UniProt P27306); also called STH, NAD(P)(+) transhydrogenase [B-specific]

Organism: Escherichia coli K-12 MG1655
EC: 1.6.1.1
Location: Cytoplasm
General function: Involved in oxidoreductase activity
Specific function: Conversion of NADPH, generated by peripheral catabolic pathways, to NADH, which can enter the respiratory chain for energy generation

## Reactions
NADPH + NAD => NADP + NADH (PMID 22102590)
NAD + NADPH <=> NADH + NADP

## Metabolites
NAD; NADH; NADP; NADPH

## Gene Ontology
Component: cell part; cytoplasm; intracellular part
Function: adenyl nucleotide binding; binding; catalytic activity; FAD or FADH2 binding; nucleoside binding; oxidoreductase activity; purine nucleoside binding
Process: cell redox homeostasis; cellular homeostasis; cellular process; metabolic process; oxidation reduction

## References
PMID 8265357, PMID 9278503, PMID 9922271, PMID 1447162, PMID 16738553, PMID 2511419